Organism: Escherichia coli K-12 MG1655
Location: Periplasm
General function: Involved in amino acid transport
Specific function: This protein is a component of the leucine, isoleucine, valine, (threonine) transport system, which is one of the two periplasmic binding protein-dependent transport systems of the high-affinity transport of the branched-chain amino acids

Reactions
L-Leucine + Adenosine triphosphate + Water => L-Leucine + Adenosine diphosphate + Phosphate + Hydrogen ion + ADP
L-Valine + Adenosine triphosphate + Water => L-Valine + Adenosine diphosphate + Pyrophosphate + Hydrogen ion + ADP
L-Isoleucine + Adenosine triphosphate + Water => L-Isoleucine + Adenosine diphosphate + Phosphate + Hydrogen ion + ADP

Metabolites
Adenosine triphosphate; ADP; Hydrogen ion; L-Alanine; L-Isoleucine; L-Leucine; L-Threonine; L-Valine; Phosphate; Water

Gene Ontology
Component: cell part; outer membrane-bounded periplasmic space; periplasmic space
Process: amine transport; amino acid transport; establishment of localization; transport

References
PMID 2195019, PMID 4077929, PMID 9278503, PMID 16738553, PMID 3891753, PMID 9298646, PMID 328304, PMID 2649682, PMID 8041620

Protein: Leu/Ile/Val-binding protein (livJ, b3460, UniProt P0AD96); also called LIV-BP